Pathway: FAD biosynthesis
Organism: Methanolacinia petrolearia (strain DSM 11571 / OCM 486 / SEBR 4847) (Methanoplanus petrolearius)

Class: Cofactor biosynthesis

Sub-pathway: FAD from FMN
Step 1 of 1: FAD synthase, gene ribL (Mpet_0560), UniProt E1RHM5, EC 2.7.7.2
  FMN + ATP + H(+) = FAD + diphosphate [RHEA:17237]
  Cofactors: a divalent metal cation
  Evidence for the pathway: by sequence model
